MNXR99250: Fatty acid oxidation

Reaction: 7 NADH (MNXM10) + 8 acetyl-CoA (MNXM1104266) + 6 H(+) (MNXM1) + NADP(+) (MNXM5) + 7 H2O2 (MNXM732620) = (9Z)-hexadecenoyl-CoA (MNXM1364251) + 7 CoA (MNXM727276) + 7 O2 (MNXM735438) + NADPH (MNXM738702) + 7 NAD(+) (MNXM8) + 7 H2O (WATER)
Mass and charge balanced.

The same reaction in each source database:
- BiGG FAO161p_even (Fatty acid oxidation): 8 Acetyl-CoA + 7 Hydrogen peroxide + 6 H+ + 7 Nicotinamide adenine dinucleotide - reduced + Nicotinamide adenine dinucleotide phosphate = 7 Coenzyme A + 7 H2O H2O + Hexadecenoyl-CoA (n-C16:1CoA) + 7 Nicotinamide adenine dinucleotide + Nicotinamide adenine dinucleotide phosphate - reduced + 7 O2 O2
